MNXR149399: vinorine ,NADPH:oxygen oxidoreductase (21a-hydroxylating)

Reaction: vinorine + H(+) + O2 + NADPH = NADP(+) + vomilenine + H2O
Mass and charge balanced.
Compounds:
- vinorine (MNXM1371436; chebi:16791), C21H22N2O2, charge 0, SMILES C/C=C1/CN2C3C[C@@H]1C1[C@@H](OC(C)=O)[C@@]4(C[C@@H]12)C3=NC1=C4C=CC=C1
- H(+) (MNXM1; mnx:PROTON), H, charge 1, SMILES [H+]
- O2 (MNXM735438; chebi:15379), O2, charge 0, SMILES O=O
- NADPH (MNXM738702; chebi:57783), C21H26N7O17P3, charge -4, SMILES NC(=O)C1=CN([C@@H]2O[C@H](COP(=O)([O-])OP(=O)([O-])OC[C@H]3O[C@@H](N4C=NC5=C4N=CN=C5N)[C@H](OP(=O)([O-])[O-])[C@@H]3O)[C@@H](O)[C@H]2O)C=CC1
- NADP(+) (MNXM5; chebi:58349), C21H25N7O17P3, charge -3, SMILES NC(=O)C1=CC=C[N+]([C@@H]2O[C@H](COP(=O)([O-])OP(=O)([O-])OC[C@H]3O[C@@H](N4C=NC5=C4N=CN=C5N)[C@H](OP(=O)([O-])[O-])[C@@H]3O)[C@@H](O)[C@H]2O)=C1
- vomilenine (MNXM726775; chebi:16408), C21H22N2O3, charge 0, SMILES C/C=C1/[C@@H](O)N2[C@H]3C[C@@H]1C1[C@@H](OC(C)=O)[C@@]4(C[C@@H]12)C3=NC1=C4C=CC=C1
- H2O (WATER; mnx:WATER), H2O, charge 0, SMILES [H]O[H]
EC numbers: 1.14.13.75 (Transferred entry: 1.14.14.104)

The same reaction in each source database:
- ModelSEED rxn04107 (vinorine ,NADPH:oxygen oxidoreductase (21a-hydroxylating); R05877; vinorine hydroxylase; vinorine,NADPH:oxygen oxidoreductase (21alpha-hydroxylating)): NADPH + O2 + H+ + Vinorine = H2O + NADP + Vomilenine
